neodymium oxide
Homo sapiens, Comparative Toxicogenomics Database, MeSH C505244

Neodymium oxide results in increased expression of protein:
- ACTA2, COL1A1, SMAD4 (PMID 37831906)

Neodymium oxide results in increased expression of mRNA:
- H19, SNIP1, TGFB1 (PMID 37831906)

Neodymium oxide results in increased expression of protein modified form:
- H2AX (PMID 34740776)

Neodymium oxide results in decreased expression of mRNA:
- MIR29A (PMID 37831906)

Neodymium oxide results in increased secretion of protein:
- TGFB1 (PMID 37831906)

Interactions in context:
- neodymium oxide results in increased expression of and results in increased phosphorylation of SMAD2 protein (PMID 37831906)
- neodymium oxide results in increased expression of and results in increased phosphorylation of SMAD3 protein (PMID 37831906)

Effects on cell and tissue processes:
- neodymium oxide results in decreased ATP biosynthetic process, in Epithelial Cells, Cell Line, Tumor (PMID 27255187)
- neodymium oxide results in increased cell death, in Epithelial Cells, Cell Line, Tumor (PMID 27255187)
- neodymium oxide results in increased macrophage activation, in THP-1 Cells (PMID 37831906)
- neodymium oxide affects ncRNA transcription, in Bronchi, Epithelial Cells, Cell Line (PMID 34740776)
- neodymium oxide results in increased negative regulation of cell population proliferation, in Bronchi, Epithelial Cells, Cell Line (PMID 34740776)
- neodymium oxide results in increased positive regulation of cytolysis, in Bronchi, Epithelial Cells, Cell Line (PMID 34740776)
- neodymium oxide results in increased positive regulation of myofibroblast differentiation, in THP-1 Cells (PMID 37831906)
- neodymium oxide results in increased positive regulation of reactive oxygen species biosynthetic process, in Bronchi, Epithelial Cells, Cell Line (PMID 34740776)
- neodymium oxide results in increased reactive oxygen species biosynthetic process, in Human Umbilical Vein Endothelial Cells (PMID 27255187)
